Organism: Bacillus cytotoxicus (strain DSM 22905 / CIP 110041 / 391-98 / NVH 391-98)

Sub-pathway: AMP from ADP
Step 1 of 1: Adenylate kinase, gene adk (Bcer98_0125), UniProt A7GK41, EC 2.7.4.3
  AMP + ATP = 2 ADP [RHEA:12973]
  Location: Cytoplasm
  Evidence for the pathway: by sequence model

Sub-pathway: AMP from adenine
Step 1 of 1: Adenine phosphoribosyltransferase, gene apt (Bcer98_3124), UniProt A7GT90, EC 2.4.2.7
  AMP + diphosphate = 5-phospho-alpha-D-ribose 1-diphosphate + adenine [RHEA:16609]
  Location: Cytoplasm
  Function: Catalyzes a salvage reaction resulting in the formation of AMP, that is energically less costly than de novo synthesis.
  Evidence for the pathway: by sequence model

Pathway: AMP biosynthesis via salvage pathway (purine metabolism) in Bacillus cytotoxicus (strain DSM 22905 / CIP 110041 / 391-98 / NVH 391-98).
